L-rhamnose isomerase
KEGG ortholog K01813
Symbol: rhaA
EC: 5.3.1.14

Reactions catalysed:
* L-Rhamnose <=> L-Rhamnulose (R02437)

Pathways:
* Fructose and mannose metabolism (map00051)
* Metabolic pathways (map01100)
* Microbial metabolism in diverse environments (map01120)

Functional classification:
* Enzymes > 5. Isomerases > 5.3  Intramolecular oxidoreductases > 5.3.1  Interconverting aldoses and ketoses, and related compounds > 5.3.1.14  L-rhamnose isomerase

Genes in model organisms:
* Escherichia coli K-12 MG1655: rhaA
* Bacillus subtilis subsp. subtilis 168: yulE

Cross-references:
* COG: COG4806
* GO: 0008740

References:
* Korndorfer IP et al. The structure of rhamnose isomerase from Escherichia coli and its relation with xylose isomerase illustrates a change between inter and intra-subunit complementation during evolution. J Mol Biol 300:917-33 (2000) doi:10.1006/jmbi.2000.3896
